ADAM20P1 (Homo sapiens): relations recorded in Comparative Toxicogenomics Database

ADAM20P1 is affected by Lactic Acid [PMID 30851411].